Module: Reductive pentose phosphate cycle, RuBP + CO2 => glyceraldehyde-3P
KEGG module M00166
Class: Pathway modules > Energy metabolism > Carbon fixation
This entry has been withdrawn from the current release.

## Reaction steps
Step 1: D-Ribulose 1,5-bisphosphate + CO2 => 3-Phospho-D-glycerate. D-Ribulose 1,5-bisphosphate + CO2 + H2O <=> 2 3-Phospho-D-glycerate (R00024, EC 4.1.1.39); catalysed by ribulose-bisphosphate carboxylase large chain (rbcL, cbbL, K01601), ribulose-bisphosphate carboxylase small chain (rbcS, cbbS, K01602). Genes: Arabidopsis rbcL, RBCS1A, RBCS3B, RBCS2B, RBCS1B.
Step 2: 3-Phospho-D-glycerate => 3-Phospho-D-glyceroyl phosphate. ATP + 3-Phospho-D-glycerate <=> ADP + 3-Phospho-D-glyceroyl phosphate (R01512, EC 2.7.2.3); catalysed by phosphoglycerate kinase (PGK, pgk, K00927). Genes: human PGK1, PGK2; budding yeast PGK1; Arabidopsis AT1G56190, PGK, PGK1; E. coli pgk.
Step 3: 3-Phospho-D-glyceroyl phosphate => D-Glyceraldehyde 3-phosphate. D-Glyceraldehyde 3-phosphate + Orthophosphate + NADP+ <=> 3-Phospho-D-glyceroyl phosphate + NADPH + H+ (R01063, EC 1.2.1.13, 1.2.1.59); catalysed by glyceraldehyde-3-phosphate dehydrogenase (NAD(P)+) (phosphorylating) (gap2, gapB, K00150), glyceraldehyde-3-phosphate dehydrogenase (NADP+) (phosphorylating) (GAPA, K05298). Genes: Arabidopsis GAPA-2, GAPB, GAPA.

## Required orthologs, block by block
Step 1: phosphoribulokinase (PRK, prk, K00855)
Step 2: complex of ribulose-bisphosphate carboxylase large chain (rbcL, cbbL, K01601) + optionally ribulose-bisphosphate carboxylase small chain (rbcS, cbbS, K01602)
Step 3: phosphoglycerate kinase (PGK, pgk, K00927)
Step 4: glyceraldehyde-3-phosphate dehydrogenase (NADP+) (phosphorylating) (GAPA, K05298) or glyceraldehyde-3-phosphate dehydrogenase (NAD(P)+) (phosphorylating) (gap2, gapB, K00150) or glyceraldehyde 3-phosphate dehydrogenase (phosphorylating) (GAPDH, gapA, K00134)

## Logical definition
K00855 (K01601-K01602) K00927 (K05298,K00150,K00134)

## Pathways
Carbon fixation in photosynthetic organisms (map00710)
Carbon metabolism (map01200)
Metabolic pathways (map01100)
Microbial metabolism in diverse environments (map01120)
